Reaction: 3-dehydro-Lithocholate + NADP(+) + 2 H2O = O2 + NADPH + lithocholate
Not balanced or not checked.
Compounds:
- 3-dehydro-Lithocholate (MNXM1091753; biggM:3dhlchol)
- NADP(+) (MNXM5; chebi:58349), C21H25N7O17P3, charge -3, SMILES NC(=O)C1=CC=C[N+]([C@@H]2O[C@H](COP(=O)([O-])OP(=O)([O-])OC[C@H]3O[C@@H](N4C=NC5=C4N=CN=C5N)[C@H](OP(=O)([O-])[O-])[C@@H]3O)[C@@H](O)[C@H]2O)=C1
- H2O (WATER; mnx:WATER), H2O, charge 0, SMILES [H]O[H]
- O2 (MNXM735438; chebi:15379), O2, charge 0, SMILES O=O
- NADPH (MNXM738702; chebi:57783), C21H26N7O17P3, charge -4, SMILES NC(=O)C1=CN([C@@H]2O[C@H](COP(=O)([O-])OP(=O)([O-])OC[C@H]3O[C@@H](N4C=NC5=C4N=CN=C5N)[C@H](OP(=O)([O-])[O-])[C@@H]3O)[C@@H](O)[C@H]2O)C=CC1
- lithocholate (MNXM741060; chebi:29744), C24H39O3, charge -1, SMILES C[C@H](CCC(=O)[O-])[C@H]1CC[C@H]2[C@@H]3CC[C@@H]4C[C@H](O)CC[C@]4(C)[C@H]3CC[C@]12C

The same reaction in each source database:
- BiGG: 2 H2O H2O + Nicotinamide adenine dinucleotide phosphate + 3-dehydro-Lithocholate = H+ + Nicotinamide adenine dinucleotide phosphate - reduced + O2 O2 + Lithocholate

Names: 3-dehydro-lithocholic acid formation

Source identifiers: BiGG 3DHLCAS
MetaNetX MNXR153920
